Enzyme: tRNA 5-(aminomethyl)-2-thiouridylate-methyltransferase
EC 2.1.1.61
Class: Transferases > Transferring one-carbon groups > Methyltransferases
Systematic name: S-adenosyl-L-methionine:tRNA 5-(aminomethyl)-2-thiouridylate N-methyltransferase
Also called: transfer ribonucleate 5-methylaminomethyl-2-thiouridylate 5-methyltransferase; tRNA 5-methylaminomethyl-2-thiouridylate 5'-methyltransferase; S-adenosyl-L-methionine:tRNA (5-methylaminomethyl-2-thio-uridylate)-methyltransferase; tRNA (5-methylaminomethyl-2-thiouridylate)-methyltransferase

## Reaction
  S-adenosyl-L-methionine + tRNA containing 5-(aminomethyl)-2-thiouridine = S-adenosyl-L-homocysteine + tRNA containing 5-[(methylamino)methyl]-2-thiouridylate

## Reactions in KEGG
  S-Adenosyl-L-methionine + tRNA containing 5-(aminomethyl)-2-thiouridine <=> S-Adenosyl-L-homocysteine + tRNA containing 5-[(methylamino)methyl]-2-thiouridylate (R00601)

## Substrates
  S-adenosyl-L-methionine; tRNA containing 5-(aminomethyl)-2-thiouridine

## Products
  S-adenosyl-L-homocysteine; tRNA containing 5-[(methylamino)methyl]-2-thiouridylate

## Comment
  This enzyme specifically adds the terminal methyl group of 5-[(methylamino)methyl]-2-thiouridylate.

## Orthologs
  tRNA 5-(aminomethyl)-2-thiouridylate-methyltransferase (mnmM, K29205): Arabidopsis AT1G16445
  tRNA 5-methylaminomethyl-2-thiouridine biosynthesis bifunctional protein (mnmC, K15461): E. coli mnmC

## History
  EC 2.1.1.61 created 1982, modified 2012, modified 2021

## References
  Taya Y and Nishimura S. Biosynthesis of 5-methylaminomethyl-2-thiouridylate. I. Isolation of a new tRNA-methylase specific for 5-methylaminomethyl-2-thiouridylate. Biochem Biophys Res Commun 51:1062-8 (1973) PMID:4703553
  Taya Y and Nishimura S. In: Salvatore F, Borek E, Zappia V, Williams-Ashman HG, Schlenk F (eds). The Biochemistry of Adenosylmethionine. New York: Columbia University Press; 1977. p. 251.
  Bujnicki JM et al. Identification of a bifunctional enzyme MnmC involved in the biosynthesis of a hypermodified uridine in the wobble position of tRNA. RNA 10:1236-42 (2004) PMID:15247431
  Kim J and Almo SC. Structural basis for hypermodification of the wobble uridine in tRNA by bifunctional enzyme MnmC. BMC Struct Biol 13:5 (2013) PMID:23617613
